MNXR171327: reaction in the MetaNetX namespace

Reaction: (S)-reticuline (MNXM1059) + S-adenosyl-L-methionine (MNXM1363767) = S-adenosyl-L-homocysteine (MNXM1102167) + (S)-codamine (MNXM115450) + H(+) (MNXM1)
Mass and charge balanced.

The same reaction in each source database:
- Rhea 59532: (S)-reticuline + S-adenosyl-L-methionine = (S)-codamine + S-adenosyl-L-homocysteine + H(+)
